Reaction: diphosphate (MNXM11) + H(+) (MNXM1) + vinylacetyl-CoA (MNXM2159) + AMP (MNXM728294) = ATP (MNXM3) + CoA (MNXM727276) + but-3-enoic acid (MNXM739745)
Mass and charge balanced.
Compounds:
- diphosphate (MNXM11; chebi:33019), HO7P2, charge -3, SMILES [H]OP(=O)([O-])OP(=O)([O-])[O-]
- H(+) (MNXM1; mnx:PROTON), H, charge 1, SMILES [H+]
- vinylacetyl-CoA (MNXM2159; chebi:57396), C25H36N7O17P3S, charge -4, SMILES C=CCC(=O)SCCNC(=O)CCNC(=O)[C@H](O)C(C)(C)COP(=O)([O-])OP(=O)([O-])OC[C@H]1O[C@@H](N2C=NC3=C2N=CN=C3N)[C@H](O)[C@@H]1OP(=O)([O-])[O-]
- AMP (MNXM728294; chebi:456215), C10H12N5O7P, charge -2, SMILES NC1=NC=NC2=C1N=CN2[C@@H]1O[C@H](COP(=O)([O-])[O-])[C@@H](O)[C@H]1O
- ATP (MNXM3; chebi:30616), C10H12N5O13P3, charge -4, SMILES NC1=NC=NC2=C1N=CN2[C@@H]1O[C@H](COP(=O)([O-])OP(=O)([O-])OP(=O)([O-])[O-])[C@@H](O)[C@H]1O
- CoA (MNXM727276; chebi:57287), C21H32N7O16P3S, charge -4, SMILES CC(C)(COP(=O)([O-])OP(=O)([O-])OC[C@H]1O[C@@H](N2C=NC3=C2N=CN=C3N)[C@H](O)[C@@H]1OP(=O)([O-])[O-])[C@@H](O)C(=O)NCCC(=O)NCCS
- but-3-enoic acid (MNXM739745; chebi:35897), C4H6O2, charge 0, SMILES C=CCC(=O)O

The same reaction in each source database:
- SABIO-RK: ATP + Coenzyme A + Vinylacetate = Diphosphate + AMP + Vinylacetyl-CoA

Names: acetate--CoA ligase
EC numbers: 6.2.1.1 (acetate--CoA ligase)
Source identifiers: SABIO-RK 9620
MetaNetX MNXR144482
